quinoline
organism not stated, Comparative Toxicogenomics Database, MeSH C037219

Quinoline analog results in decreased activity of protein:
- MET (PMID 17964000)
